Organism: Escherichia coli O81 (strain ED1a)

Sub-pathway: sulfite from sulfate
Step 1 of 3: Sulfate adenylyltransferase subunit 2, gene cysD (ECED1_3208), UniProt B7MZ53, EC 2.7.7.4
  sulfate + ATP + H(+) = adenosine 5'-phosphosulfate + diphosphate [RHEA:18133]
  Function: With CysN forms the ATP sulfurylase (ATPS) that catalyzes the adenylation of sulfate producing adenosine 5'-phosphosulfate (APS) and diphosphate, the first enzymatic step in sulfur assimilation pathway. APS synthesis involves the formation of a high-energy phosphoric-sulfuric acid anhydride bond driven by GTP hydrolysis by CysN coupled to ATP hydrolysis by CysD.
  Evidence for the pathway: by sequence model
Step 1 of 3: Sulfate adenylyltransferase subunit 1, gene cysN (ECED1_3207), UniProt B7MZ52, EC 2.7.7.4
  sulfate + ATP + H(+) = adenosine 5'-phosphosulfate + diphosphate [RHEA:18133]
  Evidence for the pathway: by sequence model
Step 2 of 3: Adenylyl-sulfate kinase, gene cysC (ECED1_3206), UniProt B7MYQ5, EC 2.7.1.25
  adenosine 5'-phosphosulfate + ATP = 3'-phosphoadenylyl sulfate + ADP + H(+) [RHEA:24152]
  Evidence for the pathway: by sequence model
Step 3 of 3: Phosphoadenosine 5'-phosphosulfate reductase, gene cysH (ECED1_3211), UniProt B7MYR0, EC 1.8.4.8
  [thioredoxin]-disulfide + sulfite + adenosine 3',5'-bisphosphate + 2 H(+) = [thioredoxin]-dithiol + 3'-phosphoadenylyl sulfate [RHEA:11724]
  Location: Cytoplasm
  Function: Catalyzes the formation of sulfite from phosphoadenosine 5'-phosphosulfate (PAPS) using thioredoxin as an electron donor.
  Evidence for the pathway: by sequence model

Sub-pathway: hydrogen sulfide from sulfite (NADPH route)
Step 1 of 1: Sulfite reductase [NADPH] hemoprotein beta-component, gene cysI (ECED1_3212), UniProt B7MYR1, EC 1.8.1.2
  hydrogen sulfide + 3 NADP(+) + 3 H2O = sulfite + 3 NADPH + 4 H(+) [RHEA:13801]
  Cofactors: siroheme, [4Fe-4S] cluster
  Function: Component of the sulfite reductase complex that catalyzes the 6-electron reduction of sulfite to sulfide. This is one of several activities required for the biosynthesis of L-cysteine from sulfate.
  Evidence for the pathway: by sequence model

Pathway: hydrogen sulfide biosynthesis (sulfur metabolism) in Escherichia coli O81 (strain ED1a).
